Hypoxia-inducible factor (HIF) and examples of long non-coding RNA (lncRNA) involvement
Long-Noncoding RNA (lncRNA) in the Regulation of Hypoxia-Inducible Factor (HIF) in Cancer. Dominik A. Barth, et al. Noncoding RNA. 2020 Sep;6(3):27. PMC7549355, Figure 1

Regulation of hypoxia-inducible factor (HIF) and examples of long non-coding RNA (lncRNA) involvement. After transcription and translation under normoxic conditions hypoxia-inducible factor (HIF) 1/2α is hydroxylated by proline hydroxylases (PHD) which subsequently enables binding of the von Hippel-Lindau (VHL) protein and results in VHL-mediated ubiquitination and degradation through the proteasome pathway. In hypoxia, PHDs are inhibited and HIF-1/2α accumulate and are activated by dimerization with the constitutively expressed HIF-1β leading to transcription of HIF target gene. lncRNAs are involved in HIF regulation in several ways. For instance, they may regulate HIF transcription and translation, act as microRNA sponges, directly bind to PHDs and VHL or facilitate binding between HIF and transcriptional cofactors. (Created with BioRender.com).

Automatic matches of the figure's words to Homo sapiens gene names (unchecked): HISLA, PVT1, H19, HOTAIR, GHET1, MALAT1, VHL, EZH2
